Automatic matches of the figure's words to Homo sapiens gene names (unchecked): HMOX2

Caption: Purine metabolic pathway. Adapted from Jianfei Xia et al. []
Paper: Correlation of retinal nerve fibre layer and macular thickness with serum uric acid among type 2 diabetes mellitus. Munisamy-Naidu Vinuthinee-Naidu, et al. BMC Ophthalmol. 2017;17:91. PMC5471720, Fig. 1
Pathway figure: Purine metabolic pathway
